KGD4 (SGD:S000001945)
GO-CAM causal activity model. Organism: Saccharomyces cerevisiae S288C.

Annotated activities:
- KGD4 acts in 2-oxoglutarate metabolic process [PMID 25165143]
- KGD4 acts in tricarboxylic acid cycle [PMID 25165143]
- KGD4 has structural constituent of ribosome [PMID 2693936]
Other statements:
- KGD4 (contributes to oxoglutarate dehydrogenase (succinyl-transferring) activity) [PMID 25165143]
- KGD4 (located in mitochondrial ribosome) [PMID 2693936]
- KGD4 (located in mitochondrion) [PMID 16823961]
- KGD4 (part of oxoglutarate dehydrogenase complex) [PMID 25165143]
- oxoglutarate dehydrogenase (succinyl-transferring) activity